Automatic matches of the figure's words to Homo sapiens gene names (unchecked): MDM2, CDK6, CDK4, CDK2, PML, CBX7, BMI1, TBX2
Automatic matches of the figure's words to Mus musculus gene names (unchecked): Mdm2, Cdk6, Cdk4, Ds, Cdk2, Pml, Cbx7, Tbx2

Caption: Telomeric and nontelomeric signals induce senescence via tumor suppressor pathways in human and mouse cellsInduction of p21 and p16 by senescence-inducing signals results in inhibition of activity of CDK2 and CDK4/6. Downregulation of activity of these pRB kinases leads to pRB hypophosphorylation, which results in cell cycle arrest during senescence. Regulators of senescence pathways in human and mouse cells include PML, MDM2, ID1, Bmi-1, CBX7, and Seladin-1. In mouse cells, tumor suppressor ARF is negatively regulated by two potential oncogenes, TBX2 and Pokemon, and positively regulated by DMP-1.A: In human cells, telomeric and nontelomeric signals induce senescence primarily via the p53-p21-pRB pathway. Nontelomeric signals also induce the p16-pRB pathway of senescence in human cells.B: Mouse cells undergo senescence via the ARF-p53-p21-pRB pathway in response to nontelomeric signals. Mouse cells do not senesce by the telomeric signal-induced pathway of senescence.Solid lines indicate principal pathways of senescence, while dotted lines indicate auxiliary pathways that can modulate senescence. The red letters indicate tumor suppressors and growth inhibitors, while the green letters indicate oncogenes and growth promoters.
Paper: What has senescence got to do with cancer?. Goberdhan P. Dimri. Cancer Cell. ;7(6):505-512. PMC1769521, F2
Pathway figure: Senescence via tumor suppressor pathways
